# Parathyroid chief cells
Organism: Homo sapiens
Source: PanglaoDB, cell type

Members (8):
1. CASR, CYP27B1, FGFR1, KL, LRP2, PTH, RAB3A, VDR